Organism: Chlamydia abortus (strain DSM 27085 / S26/3) (Chlamydophila abortus)

Sub-pathway: succinate from succinyl-CoA (ligase route)
Step 1 of 1: Succinate--CoA ligase [ADP-forming] subunit beta, gene sucC (CAB752), UniProt Q5L593, EC 6.2.1.5
  succinyl-CoA + ADP + phosphate => succinate + ATP + CoA [RHEA:17661]
  succinyl-CoA + GDP + phosphate => GTP + succinate + CoA [RHEA:22120]
  Cofactors: Mg(2+)
  Evidence for the pathway: by sequence model

Pathway: tricarboxylic acid cycle (carbohydrate metabolism) in Chlamydia abortus (strain DSM 27085 / S26/3) (Chlamydophila abortus).
